KIF6 (kinesin family member 6)
Signalling relations curated in SPIKE. Organism: Homo sapiens.

- Interacts with: APPBP2 (IP) [PMID 16189514]